Reaction: CO2 + 4-Methyl-2-oxopentanoate <-> 3-Carboxy-4-methyl-2-oxopentanoate (SABIO-RK)